Candidate Homo sapiens genes, from OCR of the figure and alias matching: GNE, TREM1, ATF3, NUMB, MEF2D, TP53, ASXL2, AREG, AURKB, DOCK8, CDKN2A, TBX2

Caption: Graphical summary for pathways regulated after celastrol treatment. The topmost five regulated canonical pathways post-celastrol treatment were cyclins and cell cycle regulation, senescence pathway, cell cycle control and chromosomal regulation, cell cycle: G1/S checkpoint regulation, apoptosis of embryonic cell lines, estrogen-mediated S-phase entry and prostatic cancer signaling. An asterisk (*) indicates that a given gene is represented in the microarray set with multiple probes.
Paper: Celastrol Modulates Multiple Signaling Pathways to Inhibit Proliferation of Pancreatic Cancer via DDIT3 and ATF3 Up-Regulation and RRM2 and MCM4 Down-Regulation. Mahmoud Youns, et al. Onco Targets Ther. 2021;14:3849-3860. PMC8238076, F5
Pathway figure: Celastrol Modulates Multiple Signaling Pathways to Inhibit Proliferation of Pancreatic Cancer via DDIT3 and ATF3 Up-Regulation and RRM2 and MCM4 Down-Regulation
